A biosynthetic gene cluster
Organism: Planobispora rosea (NCBI taxon 35762)
Biosynthetic class: ribosomal, RiPP (RiPP type Thiopeptide; precursor peptide pbtA, core SCNCVCGFCCSCSP; other crosslink between residues 1 and 11)
Locus: KF366381.2, positions 4201-25722. Evidence linking the locus to the compound: Knock-out studies; Enzymatic assays; Heterologous expression
Annotation: completeness complete, quality questionable.

Genes, in cluster order
- pbtR (AGY49580.1): TetR transcriptional regulator. predicted role: regulatory
- pbtG1 (AGY49581.1): cyclodehydratase (oxazoline formation). predicted role: biosynthetic; domains YcaO, TIGR03604
- pbtB1 (AGY49582.1): dehydratase. predicted role: biosynthetic; domains Lant_dehydr_N
- pbtO (AGY49583.1): P450 monooxygenase. predicted role: biosynthetic, additional; domains p450
- pbtX (AGY49584.1): hypothetical protein
- pbtM1 (AGY49585.1): N-methyltransferase
- pbtM2 (AGY49586.1): radical SAM. predicted role: biosynthetic; domains PF04055
- pbtA (AGY49587.1): precursor peptide
- pbtB (AGY49588.1): dehydratase (serine dehydration). predicted role: biosynthetic; domains Lant_dehydr_N
- pbtC (AGY49589.1): dehydratase (serine dehydration). predicted role: biosynthetic; domains Lant_dehydr_C
- pbtD (AGY49590.1): [4 + 2] cycloaddition. predicted role: biosynthetic; domains Lant_dehydr_C
- pbtE (AGY49591.1): azoline-synthesizing dehydrogenase. predicted role: biosynthetic; domains PF00881
- pbtF (AGY49592.1): hypothetical protein. predicted role: biosynthetic, additional; domains Thiopeptide_F_RRE, Heterocycloanthracin_C_RRE
- pbtG (AGY49593.1): cyclodehydratase. predicted role: biosynthetic; domains YcaO, TIGR03604
- pbtH (AGY49594.1): hypothetical. predicted role: biosynthetic; domains thio_amide
- pbtM3 (AGY49595.1): radical SAM. predicted role: biosynthetic; domains PF04055
- pbtM4 (AGY49596.1): O-methyltransferase. predicted role: biosynthetic, additional

References: PMID 23932526, PMID 24598591, PMID 19338336, doi:10.7164/antibiotics.44.693

This cluster makes GE2270 (MIBiG BGC0001155).

Compounds
- GE2270: C56H55N15O10S6, 1289.2581 Da; moieties thiazole, pyridine, oxazoline; SMILES CC1=C2C(=O)NCC(=O)NC(C3=NC(=CS3)C4=NC(=CS4)C5=C(C=CC(=N5)C6=NC(=CS6)C7=NC(CO7)C(=O)N8CCCC8C(=O)N)C9=NC(=CS9)C(=O)NC(C3=NC(=C(S3)COC)C(=O)NC(C(=N2)S1)CC(=O)NC)C(C)C)C(C1=CC=CC=C1)O; bioactivity: anti-Gram-positive at 0.03 µg/mL, anti-Gram-negative at 2.0 µg/mL; database ids pubchem:16130335